L-Ornithine Biosynthesis (MetaCyc pathway class)

ModelSEED biochemistry holds 16 reactions in this class.

Broader classes: Other Amino Acid Biosynthesis; Amino Acid Biosynthesis

Pathways whose reactions all fall in this class (8):
- L-arginine degradation VII (arginase 3 pathway) (1 reactions)
- L-glutamate biosynthesis II (3 reactions)
- L-glutamate biosynthesis III (1 reactions)
- L-glutamate degradation I (1 reactions)
- L-glutamate degradation X (3 reactions)
- L-Nδ-acetylornithine biosynthesis (8 reactions)
- L-ornithine biosynthesis I (5 reactions)
- L-ornithine biosynthesis II (6 reactions)